Schematic diagram depicting the cytoprotective effects of Kaji-ichigoside F1 and Rosamultin on hypoxia-induced apoptosis of EA.hy926 endothelial cells
Kaji-Ichigoside F1 and Rosamultin Protect Vascular Endothelial Cells against Hypoxia-Induced Apoptosis via the PI3K/AKT or ERK1/2 Signaling Pathway. Chaofeng Shi, et al. Oxid Med Cell Longev. 2020;2020:6837982. PMC7153006, F12

Schematic diagram depicting the cytoprotective effects of Kaji-ichigoside F1 and Rosamultin on hypoxia-induced apoptosis of EA.hy926 endothelial cells. Hypoxia causes mitochondrial apoptosis through activation of caspase-3. Rosamultin inhibits apoptosis induced by hypoxia by activating PI3K/AKT and ERK1/2 signaling pathways in EA.hy926 endothelial cells. Kaji-ichigoside F1 inhibits apoptosis via ERK1/2 signaling pathway activation. The PI3K/AKT signaling pathway positively regulates ERK1/2 and NF-κB signaling pathways, while ERK1/2 signaling positively regulates NF-κB signaling and negatively regulates the PI3K/AKT signaling pathway.

Automatic matches of the figure's words to Homo sapiens gene names (unchecked): BAD, BAX, BCL2, ENDOG
Automatic matches of the figure's words to Mus musculus gene names (unchecked): Bad, Bax, Bcl2, ac, Endog
